Possible Homo sapiens genes, matched automatically to the figure's text: GRB2, FYN, PLCG1, LCK, CSK, VAV1, ITK, PDK1, PTEN, BCL10, REL, IK, FOS, JUN

Caption: Depicted is the canonical TCR signaling pathway with quantitative J.Vav1 to J.Vav1.WT ratio heatmaps beside individual proteins, corresponding to the changes in phosphorylation between the two cell types across the four time points of TCR stimulation. Heatmaps were calculated from the average of five biological replicate experiments. Green represents elevated phosphorylation in J.Vav1 cells relative to J.Vav1.WT cells, whereas red represents decreased phosphorylation in J.Vav1 cells relative to J.Vav1.WT cells according to the figure legend. Black represents no change. White dots within the heatmap indicate a statistically significant difference (q value < 0.05; >1.5-fold or <0.67-fold) for that time point and phosphopeptide across the five biological replicate experiments.
Paper: Vav1 regulates T cell activation through a feedback mechanism and crosstalk between the T cell receptor and CD28. Ynes A. Helou, et al. J Proteome Res. ;14(7):2963-2975. PMC4490005, Figure 3
Pathway figure: Vav1 regulates T cell activation through a feedback mechanism and crosstalk between the T cell receptor and CD28
